acd (ZFIN:ZDB-GENE-081022-45)
GO-CAM causal activity model. Organism: Danio rerio.

Annotated activities:
- acd acts causally upstream of or within negative regulation of apoptotic process [mutant phenotype: PMID 21311760]
- acd acts causally upstream of or within heart development [mutant phenotype: PMID 21311760]
- acd has protein binding; input tinf2 [physical interaction: PMID 21311760]
- acd has protein binding; input zgc:113263 [physical interaction: PMID 21311760]
- acd has protein binding; input pot1 [physical interaction: PMID 21311760]
- acd has telomeric repeat DNA binding [direct assay: PMID 21311760]